PDYN
Organism: Homo sapiens

Complexes listed under this subunit:
PDYN, NLN [PDB; PDB:8vjv, PDB:8vju]
PDYN [Guide2Pharma; PMID 7624359, 9262330, 1967312, 7869844, 9686407]